MNXR129424: prostaglandin-F synthase

Reaction: NADH (MNXM10) + Hydrindantin (MNXM164835) = Unknown (MNXM1104963) + NAD(+) (MNXM8)
Not balanced or not checked.
EC numbers: 1.1.1.188 (prostaglandin-F synthase)

The same reaction in each source database:
- SABIO-RK 10082: NADH + H+ + Hydrindantin = Unknown + NAD+
